Hydrogen Sulfide Inhibits Inflammatory Pain and Enhances the Analgesic Properties of Delta Opioid Receptors
Hydrogen Sulfide Inhibits Inflammatory Pain and Enhances the Analgesic Properties of Delta Opioid Receptors. Aina Porta, et al. Antioxidants (Basel). 2021 Dec;10(12):1977. PMC8750936, F9

Schematic representation of the proposed mechanism of action of DADS and P-ITC in the inhibition of inflammatory pain. Their analgesic effects are mainly mediated via activating the potassium channels (Kv7 and KATP) and the antioxidant signaling pathway (Nrf2, HO-1 and NQO1).
